Pathway: malonyl-CoA biosynthesis
Organism: Geobacillus kaustophilus (strain HTA426)

Class: Lipid metabolism

Sub-pathway: malonyl-CoA from acetyl-CoA
Step 1 of 1: Acetyl-coenzyme A carboxylase carboxyl transferase subunit alpha, gene accA (GK2741), UniProt Q5KWB0, EC 2.1.3.15
  N(6)-carboxybiotinyl-L-lysyl-[protein] + acetyl-CoA = N(6)-biotinyl-L-lysyl-[protein] + malonyl-CoA [RHEA:54728]
  Location: Cytoplasm
  Function: Component of the acetyl coenzyme A carboxylase (ACC) complex. First, biotin carboxylase catalyzes the carboxylation of biotin on its carrier protein (BCCP) and then the CO(2) group is transferred by the carboxyltransferase to acetyl-CoA to form malonyl-CoA.
  Evidence for the pathway: by sequence model
Step 1 of 1: Acetyl-coenzyme A carboxylase carboxyl transferase subunit beta, gene accD (GK2742), UniProt Q5KWA9, EC 2.1.3.15
  N(6)-carboxybiotinyl-L-lysyl-[protein] + acetyl-CoA = N(6)-biotinyl-L-lysyl-[protein] + malonyl-CoA [RHEA:54728]
  Cofactors: Zn(2+)
  Location: Cytoplasm
  Evidence for the pathway: by sequence model
